iRM23NL: Genome-scale metabolic model of Rothia mucilaginosa DSM20746 (BioModels MODEL2310240001): O-Antigen nucleotide sugar biosynthesis
Organism: Rothia mucilaginosa ATCC 25296
4 reactions and 4 genes.

1. UTP-glucose-1-phosphate uridylyltransferase (irreversible) (GALUi), EC 2.7.7.64, 2.7.7.9
   D-Glucose 1-phosphate + H+ + UTP => Diphosphate + UDPglucose  (cytosol)
   Genes: galU [ROTMU0001_RS04950]

2. UDPglucose 4-epimerase (UDPG4E), EC 5.1.3.2
   UDPglucose <=> UDPgalactose  (cytosol)
   Genes: ROTMU0001_RS01710 or galE [ROTMU0001_RS05200]

3. Mannose-6-phosphate isomerase (MAN6PI), EC 5.3.1.8
   D-Mannose 6-phosphate <=> D-Fructose 6-phosphate  (cytosol)
   Genes: ROTMU0001_RS06915

4. UDP-N-acetylglucosamine 2-epimerase (UAG2E), EC 5.1.3.14
   UDP-N-acetyl-D-glucosamine <=> UDP-N-acetyl-D-mannosamine  (cytosol)